Pathway: 3-deoxy-D-manno-octulosonate biosynthesis
Organism: Shewanella sp. (strain MR-4)

Class: Carbohydrate biosynthesis

Sub-pathway: 3-deoxy-D-manno-octulosonate from D-ribulose 5-phosphate
Step 2 of 3: 2-dehydro-3-deoxyphosphooctonate aldolase, gene kdsA (Shewmr4_3163), UniProt Q0HFD4, EC 2.5.1.55
  D-arabinose 5-phosphate + phosphoenolpyruvate + H2O = 3-deoxy-alpha-D-manno-2-octulosonate-8-phosphate + phosphate [RHEA:14053]
  Location: Cytoplasm
  Evidence for the pathway: by sequence model
